A lipid-related gene of Mus musculus (LIPID MAPS Proteome Database).

EC Number: 3.1.1.4
Catalytic Activity: Phosphatidylcholine + H(2)O = 1- acylglycerophosphocholine + a carboxylate. {ECO:0000255 PROSITE- ProRule:PRU10035, ECO:0000255 PROSITE-ProRule:PRU10036}.
Cofactor: Name=Ca(2+); Xref=ChEBI:CHEBI:29108; Evidence={ECO:0000250}; Note=Binds 1 Ca(2+) ion per subunit. {ECO:0000250};
Function: May play a role in cell proliferation, by increasing the binding of EGF to the cells and thereby modulating its action. In doing so, this isozyme binds to a membrane-associated receptor distinct from the EGF receptor and which could be a heparan- sulfate proteoglycan located on the cell membrane.
Function: PA2 catalyzes the calcium-dependent hydrolysis of the 2- acyl groups in 3-sn-phosphoglycerides.
Similarity: Belongs to the phospholipase A2 family. {ECO:0000305}.
Subcellular Location: Membrane; Peripheral membrane protein.
Tissue Specificity: Mainly in the Paneth cells adjacent to the stem population in the small intestines. Also expressed in regenerating liver and hyperplastic esophageal epithelium.
KEGG pathways: Fat digestion and absorption; Ras signaling pathway
GO function: calcium ion binding (IEA); phospholipase A2 activity (IEA)
GO process: lipid catabolic process (IEA); negative regulation of cell proliferation (IGI); negative regulation of epithelial cell proliferation (IGI); phospholipid metabolic process (IEA); regulation of cell proliferation (IGI); regulation of epithelial cell proliferation (IGI); regulation of growth (IEA); somatic stem cell maintenance (IGI)
GO component: membrane (IEA); mitochondrion (IDA)
Domains: Phospholipase A2; Phospholipase A2 domain; Phospholipase A2, active site

This is Pla2g2a, phospholipase A2, group IIA (platelets, synovial fluid) (Mus musculus).